UDP-α-D-glucuronate biosynthesis (from UDP-glucose)

Organisms with evidence: Bacillus subtilis subsp. subtilis str. 168, Streptococcus pneumoniae, Haloferax volcanii, Nicotiana tabacum, Escherichia coli str. K-12 substr. MG1655, Mus musculus
Source: MetaCyc

Reaction steps:
1. UDP-α-D-glucose + H2O + 2 NAD+ => UDP-α-D-glucuronate + 2 NADH + 3 H+ (EC 1.1.1.22; UGD-RXN)
   enzyme: UDP-glucose dehydrogenase, gene not recorded
   enzyme: UDP-glucose 6-dehydrogenase [Bacillus subtilis], encoded by tuaD (BSU35580); located in cytosol
   enzyme: UDP-glucose 6-dehydrogenase [Streptococcus pneumoniae], encoded by ugd (Q57346)
   enzyme: UDP-glucose dehydrogenase, gene not recorded; inhibited by UDP-α-D-xylose (competitive), NADH (competitive), p-chloromercuribenzoate, UDP-α-D-glucuronate (competitive)
   enzyme: UDP-glucose 6-dehydrogenase [Haloferax volcanii], encoded by aglM (HVO_1531)
   enzyme: UDP-glucose dehydrogenase [Nicotiana tabacum], encoded by ADH2 (Q6IVK8)
   enzyme: UDP-glucose 6-dehydrogenase [Escherichia coli], encoded by ugd (b2028); activated by NADH; located in cytosol
   enzyme: UDP-glucose dehydrogenase [Mus musculus], encoded by Ugdh (O70475)

Genes (5): tuaD, ugd, aglM, ADH2, Ugdh

Identifier: PWY-7346
Synonyms: UDP-α-D-glucuronate biosynthesis (from UDP-glucose); UDP-α-D-glucuronate biosynthesis; UDP-glucuronic acid biosynthesis (from UDP-glucose); UDP-GlcA biosynthesis
Pathway class: UDP-sugar Biosynthesis
Part of: colanic acid building blocks biosynthesis; UDP-alpha-D-xylose biosynthesis; L-ascorbate biosynthesis V (euglena, D-galacturonate pathway); superpathway of UDP-glucose-derived O-antigen building blocks biosynthesis
Linked pathways: UDP-α-D-glucose -> UDP-alpha-D-glucose biosynthesis
Expected taxonomic range: Archaea; Eukaryota; Bacteria
